Pathway figure: An Urban Population Health Observatory for Disease Causal Pathway Analysis and Decision Support: Underlying Explainable Artificial Intelligence Model
Paper: An Urban Population Health Observatory for Disease Causal Pathway Analysis and Decision Support: Underlying Explainable Artificial Intelligence Model. Whitney S Brakefield, et al. JMIR Form Res. 2022 Jul;6(7):e36055. PMC9350817, F3

Caption: Knowledge graph that links concepts defined in domain ontologies (eg, GISO: CensusTract) to data resources stored in databases (eg, percentage Black population) or those derived from the analytics layer. The upper part of the figure shows the nodes and edges produced through semantic inference during the knowledge engineering phase. The lower part of the figure shows the nodes and edges added through ML analysis during the feature engineering phase. GISO: geographical information system ontology; HIO: health indicators ontology; ACESO: adverse childhood experiences ontology; COPE: Childhood Obesity Prevention (Knowledge) Enterprise; DO: disease ontology.
